Pathway: AMP biosynthesis via salvage pathway
Organism: Prochlorococcus marinus (strain AS9601)

Class: Purine metabolism

Sub-pathway: AMP from ADP
Step 1 of 1: Adenylate kinase, gene adk (A9601_17461), UniProt A2BTB8, EC 2.7.4.3
  AMP + ATP = 2 ADP [RHEA:12973]
  Location: Cytoplasm
  Evidence for the pathway: by sequence model

Sub-pathway: AMP from adenine
Step 1 of 1: Adenine phosphoribosyltransferase, gene apt (A9601_12301), UniProt A2BRV3, EC 2.4.2.7
  AMP + diphosphate = 5-phospho-alpha-D-ribose 1-diphosphate + adenine [RHEA:16609]
  Location: Cytoplasm
  Function: Catalyzes a salvage reaction resulting in the formation of AMP, that is energically less costly than de novo synthesis.
  Evidence for the pathway: by sequence model
